Pathway: mRNA maturation
Organism: Homo sapiens
SIGNOR pathway: SIGNOR-mRNA_Maturation

Causal relations, from stimulus to outcome:
- RNGTT (mRNA-capping enzyme) up-regulates the quantity of mRNA_capping (phenotype) by chemical modification (indirect).
  Evidence (PMID 9512541; Homo sapiens): The human mRNA 5'-capping enzyme cDNA was identified. Three highly related cDNAs, HCE1 (human mRNAcappingenzyme1), HCE1A and HCE1B , were isolated from a HeLa cDNA library. The HCE1 cDNA has the longest ORF, which can encode a 69 kDa protein. A short region of 69 bp in the 3'-half of the HCE1 ORF was missing in HCE1A and HCE1B , and, additionally, HCE1B has an early translation termi
- PABPC1 (Polyadenylate-binding protein 1) stabilizes messenger RNA (small molecule) by binding.
  Evidence (PMID 25480299; Homo sapiens): As poly(A)+ mRNAs are associated with poly(A) binding protein (PABP) in cells his result suggests that PABPC1 binds preferentially to long poly(A) tails and protects them from TUT4/7 and thereby enhances the selectivity of uridylation according to poly(A) tail length.
- TUT4 (Terminal uridylyltransferase 4) down-regulates mRNA_polyadenylation (phenotype) (indirect).
  Evidence (PMID 25480299): Uridylation occurs pervasively on mRNAs, yet its mechanism and significance remain unknown. By applying TAIL-seq, we identify TUT4 and TUT7 (TUT4/7), also known as ZCCHC11 and ZCCHC6, respectively, as mRNA uridylation enzymes. Uridylation readily occurs on deadenylated mRNAs in cells.
- TUT7 (Terminal uridylyltransferase 7) down-regulates mRNA_polyadenylation (phenotype) (indirect).
  Evidence (PMID 25480299): Uridylation occurs pervasively on mRNAs, yet its mechanism and significance remain unknown. By applying TAIL-seq, we identify TUT4 and TUT7 (TUT4/7), also known as ZCCHC11 and ZCCHC6, respectively, as mRNA uridylation enzymes. Uridylation readily occurs on deadenylated mRNAs in cells. Consistently, purified TUT4/7 selectively recognize and uridylate RNAs with short A-tails (less than ∼ 25 nt) in vitro. PABPC1 antagonizes uridylation of polyadenylated mRNAs, contributing to the specificity for short A-tails.
- RAMAC (RNA guanine-N7 methyltransferase activating subunit) up-regulates the activity of RNMT by binding.
  Evidence (PMID 27422871; Homo sapiens): Maturation and translation of mRNA in eukaryotes requires the addition of the 7-methylguanosine cap. In vertebrates, the cap methyltransferase, RNA guanine-7 methyltransferase (RNMT), has an activating subunit, RNMT-Activating Miniprotein (RAM). Here we report the first crystal structure of the human RNMT in complex with the activation domain of RAM.
- Exon junction complex (complex: CASC3, EIF4A3, MAGOH, RBM8A) up-regulates the activity of messenger RNA (small molecule) by relocalization.
  Evidence (PMID 11532962; Homo sapiens): The exon–exon junction complex provides a binding platform for factors involved in mRNA export and nonsense-mediated mRNA decay
- Exon junction complex (complex) up-regulates the activity of Upf-EJC (complex) by binding.
  Evidence (PMID 18066079; in vitro): Nonsense-mediated mRNA decay (NMD) eliminates mRNAs containing a premature translation termination codon through the recruitment of the conserved NMD factors UPF1, UPF2 and UPF3. In humans, a dynamic assembly pathway allows UPF1 to join UPF2 and UPF3 recruited to the mRNA by the exon-junction complex (EJC).
- CCR4-NOT complex (complex: CNOT1, CNOT3, CNOT4, CNOT9, CNOT6L, TNKS1BP1, CNOT10, CNOT2, CNOT8, CNOT7, CNOT11, CNOT6) destabilizes messenger RNA (small molecule) by chemical modification.
  Evidence (PMID 31320642; Homo sapiens): CCR4-NOT is a conserved multiprotein complex which regulates eukaryotic gene expression principally via shortening of poly(A) tails of messenger RNA or deadenylation.  The poly(A) tails at 3′ ends of eukaryotic mRNAs are crucial for their cytoplasmic stability and to enhance the initiation of translation. Newly synthesized metazoan mRNAs possess long poly(A) tails1, and following export to the cytoplasm the tails are reported to be ~60–80 nucleotides on average at steady state2. Poly(A) tails are also important for translational efficiency at the embryonic stage2 and the length of the poly(A) tail was reported to be correlated with translational efficiency3. The multisubunit CCR4-NOT complex is principally responsible for efficient processive shortening of poly(A) tails, or deadenylation, in addition to other function
- Cap-binding complex (complex: NCBP2, NCBP1) up-regulates messenger RNA (small molecule) by relocalization.
  Evidence (PMID 32873578; Homo sapiens): The largely nuclear cap-binding complex (CBC) binds to the 5′ caps of RNA polymerase II (RNAPII)-synthesized transcripts and serves as a dynamic interaction platform for a myriad of RNA processing factors that regulate gene expression.
- CSTF complex (complex: CSTF2, CSTF1, CSTF3) up-regulates mRNA_polyadenylation (phenotype) (indirect).
  Evidence (PMID 10669729; Homo sapiens): Polyadenylation of mRNA precursors is a two-step reaction requiring multiple protein factors. Cleavage stimulation factor (CstF) is a heterotrimer necessary for the first step, endonucleolytic cleavage, and it plays an important role in determining the efficiency of polyadenylation.
- CPSF complex (complex: CPSF4, CPSF1, FIP1L1, CPSF2, CPSF3) up-regulates the activity of PAPOLA by relocalization.
  Evidence (PMID 14749727; Homo sapiens): Recombinant hfip1 is sufficient to stimulate the in vitro polyadenylation activity of pap in a u-rich element-dependent manner. hfip1, cpsf160 and pap form a ternary complex in vitro, suggesting that hfip1 and cpsf160 act together in poly(a) site recognition and in cooperative recruitment of pap to the rna.
- RNA_splicing (phenotype) up-regulates messenger RNA (small molecule) (indirect).
  Evidence (PMID 32140746; Homo sapiens): The splicing of introns from nuclear precursors of message RNA (pre-mRNA) is executed by the spliceosome, a ribonucleoprotein (RNP) apparatus that first surfaced in the literature in 1985
- RNA Polymerase II (complex: POLR2D, POLR2M, POLR2C, POLR2E, POLR2A, POLR2B, POLR2I, POLR2H, POLR2J, POLR2K, POLR2F, POLR2G, POLR2L, POLR2M, POLR2J2, POLR2J3) [nuclear factor] up-regulates the quantity of precursor messenger RNA (small molecule) by chemical modification.
  Evidence (PMID 22260999; Homo sapiens): In eukaryotic cells, the RNA polymerase Pol I synthesizes the rRNA precursor, Pol II transcribes mRNAs and small non-coding RNAs (such as small nuclear RNAs), and Pol III produces tRNAs and other small RNAs.
- precursor messenger RNA (small molecule) up-regulates the quantity of messenger RNA (small molecule) as its precursor.
  Evidence (PMID 19224921; Homo sapiens): Because only mRNA molecules that have been correctly spliced, capped at the 5′ extremity, and processed at the 3′ extremity can be used as templates for translation, processing of mRNA precursors plays a critical role in the regulation of gene expression. 3′ processing of pre-mRNAs comprises two steps (reviewed in Ref. 4): cleavage and polyadenylation.
- RNMT (mRNA cap guanine-N(7) methyltransferase) up-regulates mRNA_capping (phenotype) (indirect).
  Evidence (PMID 26942677; Homo sapiens, HeLa cell): The creation of translation-competent mRNA is dependent on RNA polymerase II transcripts being modified by addition of the 7-methylguanosine (m7G) cap. The factors that mediate splicing, nuclear export, and translation initiation are recruited to the transcript via the cap. The cap structure is formed by several activities and completed by RNMT (RNA guanine-7 methyltransferase), which catalyzes N7 methylation of the cap guanosine.
- PAPOLA (Poly(A) polymerase alpha) up-regulates mRNA_polyadenylation (phenotype) (indirect).
  Evidence (PMID 19224921; Homo sapiens): Inositol 1,4,5-triphosphate receptor-binding protein released with inositol 1,4,5-triphosphate (IRBIT) associates with components of the mRNA 3' processing machinery in a phosphorylation-dependent manner and inhibits polyadenylation In addition to CPSF, IRBIT interacted in vitro with poly(A) polymerase (PAP), which is the enzyme recruited by CPSF to elongate the poly(A) tail, and inhibited PAP activity in a phosphorylation-dependent manner.
- Upf-EJC (complex: UPF1, UPF3B, UPF2) up-regulates Nonsense-mediated mRNA decay (phenotype).
  Evidence (PMID 17803942; Homo sapiens, HeLa cell): The three Up-frameshift (Upf) proteins, Upf1, Upf2, and Upf3 that together form the Upf complex, constitute the conserved core of NMD from yeast to humans. hUpf3b Forms Multiple Contacts with the EJC and Depends on hUpf2 for Complex Formation with hUpf1. the hUpf complex communicates with the EJC and triggers NMD in the cytoplasm.
- mRNA_capping (phenotype) stabilizes messenger RNA (small molecule) by chemical modification (indirect).
  Evidence (PMID 19224921; Homo sapiens): Because only mRNA molecules that have been correctly spliced, capped at the 5′ extremity, and processed at the 3′ extremity can be used as templates for translation, processing of mRNA precursors plays a critical role in the regulation of gene expression. 3′ processing of pre-mRNAs comprises two steps (reviewed in Ref. 4): cleavage and polyadenylation.
- mRNA_polyadenylation (phenotype) stabilizes messenger RNA (small molecule) by chemical modification (indirect).
  Evidence (PMID 19224921; Homo sapiens): Because only mRNA molecules that have been correctly spliced, capped at the 5′ extremity, and processed at the 3′ extremity can be used as templates for translation, processing of mRNA precursors plays a critical role in the regulation of gene expression. 3′ processing of pre-mRNAs comprises two steps (reviewed in Ref. 4): cleavage and polyadenylation.

Genes: CASC3, CNOT1, CNOT10, CNOT11, CNOT12, CNOT2, CNOT3, CNOT4, CNOT6, CNOT6L, CNOT7, CNOT8, CNOT9, CPSF1, CPSF2, CPSF3, CPSF4, CSTF1, CSTF2, CSTF3, EIF4A3, FIP1L1, MAGOH, NCBP1, NCBP2, PABPC1, PAPOLA, POLR2A, POLR2B, POLR2C, POLR2D, POLR2E, POLR2F, POLR2G, POLR2H, POLR2I, POLR2J, POLR2J2, POLR2J3, POLR2K, POLR2L, POLR2M, RAMAC, RBM8A, RNGTT, RNMT, TUT4, TUT7, UPF1, UPF2, UPF3B